Increased, Energetic demands and therefore metabolic stress leads to Abnormal, Foraging activity and behavior
Key event relationship 1157, AOP-Wiki
Upstream event: Increased, Energetic demands and therefore metabolic stress
Downstream event: Abnormal, Foraging activity and behavior

Part of:
- Nosema infection increases energetic demands leading to colony loss/failure (AOP 183)